CDC7 (Homo sapiens): relations recorded in Comparative Toxicogenomics Database
Gene-to-gene relations here were derived automatically, often by joining two papers through a shared chemical. They need not mean that one gene acts on the other.

CDC7 has its expression controlled by CYP3A4 [PMID 33884520]; NOG [PMID 27188386]; PIK3CA [PMID 20453058].
CDC7 is affected by (-)-citrinin [PMID 30428381]; 2,3,7,8-tetrachlorodibenzodioxine [PMID 20106945, 21570461, 21632981, 22574217]; 2-methylcholine [PMID 21179406]; Arsenic Trioxide [PMID 17530438]; CGP 52608 [PMID 28238834]; Copper [PMID 20971185, 30911355]; Dasatinib [PMID 20579391]; Enterolactone [PMID 19167446]; FR900359 [PMID 37730182]; GW 4064 [PMID 31437187]; Glyphosate [PMID 31295307]; Lasiocarpine [PMID 32234424]; N(alpha)-methyl-L-tryptophan [PMID 31054353]; Resveratrol [PMID 19167446]; aflatoxin B1 [PMID 20106945, 27153756]; all-trans-retinoic acid [PMID 21934132, 33167477]; aristolochic acid A [PMID 33212167]; azathioprine [PMID 22623647]; benzo[a]pyrene [PMID 20106945, 27901495, 32234424]; benzo[a]pyrene diol epoxide I [PMID 20382639]; bis(2-chloroethyl) sulfide [PMID 25102026]; bisphenol A [PMID 25181051, 29097150, 29275510, 32156529]; carbamazepine [PMID 24752500, 25979313]; celastrol [PMID 17010675]; chelator [PMID 30911355].
CDC7 is affected by cisplatin [PMID 27594783]; coumestrol [PMID 19167446]; cyclosporin A [PMID 20106945, 21632981, 25562108, 27989131]; diazinon [PMID 22964155]; diclofenac [PMID 24752500]; dioxygen [PMID 26516004]; dorsomorphin [PMID 27188386]; doxorubicin [PMID 29803840]; gedunin [PMID 17010675]; geraniol [PMID 27683099]; hydrogen peroxide [PMID 21179406]; lithium chloride [PMID 23527032]; nickel atom [PMID 25583101]; ochratoxin A [PMID 30428381]; phenylmercury acetate [PMID 26272509, 27188386]; picoxystrobin [PMID 33512557]; quercetin [PMID 14715546, 21632981]; quinolin-8-ol [PMID 21632981]; silver(1+) nitrate [PMID 22831968]; sodium arsenite [PMID 28589171]; sunitinib [PMID 31533062]; thapsigargin [PMID 22378314]; trichostatin A [PMID 26272509, 27188386, 28542535]; troglitazone [PMID 19140230]; tunicamycin [PMID 22378314].
CDC7 is affected by valproic acid [PMID 23179753, 25979313, 27188386, 29154799].
CDC7 is in a complex with RORA.